Target: TAB1
Organism: Homo sapiens
Identifier: Q15750
Protein name: TGF-beta-activated kinase 1 and MAP3K7-binding protein 1

Regulation collected from pathway and interaction resources:
MAP3K7 (Mitogen-activated protein kinase kinase kinase 7) activates TAB1 [BioGRID, Cui2007, DIP, HINT, HPRD, InnateDB, IntAct, KEGG, Lit-BM-17, Macrophage, NetPath, PhosphoPoint, PhosphoSite, REACH, SIGNOR, SPIKE, Wang, iPTMnet; PMID 23934659, 35352799, 14743216, 22158122, 10702308, 16845370, 19232515, 20538596, 27880917, 32707033, 33961781, 35271311, 8638164, 10838074, 18180283, 10921914, 12429732, 14670075, 15590691, 17348859, 20200282, 21903422, 25241761, 12242293, 12624112, 12975377, 16260783, 18456659, 19026643, 19556242, 22167179, 24912525, 26432169, 27468689, 10882101, 11259596, 11460167, 12372426, 14633987, 10094049, 11809792, 12859960, 17172402, 19393267, 28106845, 33469458, 22216226, 17145710, 17560374]
TAB2 (TGF-beta-activated kinase 1 and MAP3K7-binding protein 2) acts on TAB1 [BioGRID, CancerCellMap, Cui2007, HINT, HPRD, InnateDB, IntAct, KEGG, Lit-BM-17, Macrophage, NetPath, SPIKE, Wang; PMID 19393267, 14670075, 14743216, 16845370, 18021073, 19675569, 21903422, 25260751, 27880917, 33961781, 10882101, 12242293, 21988832, 17626013, 12372426, 11809792, 17172402, 17145710]
MAPK14 (Mitogen-activated protein kinase 14) inhibits TAB1 [BioGRID, ELM, HINT, HPRD, InnateDB, IntAct, Lit-BM-17, NetPath, NetworKIN, PhosphoNetworks, PhosphoPoint, PhosphoSite, REACH, SIGNOR, SPIKE, Sparser, Wang, iPTMnet, phosphoELM; PMID 33204339, 16648477, 11847341, 12429732, 21900206, 25241761, 14592977, 17570479, 26391660, 17126905, 22216226, 22307082, 19393267, 24443058, 30135318]
CALM3 (Calmodulin-3) acts on TAB1 [ACSN, SPIKE; PMID 11274345, 11796223, 14741051, 15036616, 17593948, 18235236, 18855897, 19136967, 19608982, 2550447, 14743216]
TRAF6 (TNF receptor-associated factor 6) activates TAB1 [BioGRID, Cui2007, HINT, HPRD, InnateDB, KEGG, KEGG-MEDICUS, NetPath, SIGNOR, SPIKE, Wang; PMID 30782845, 10094049, 11518704, 10882101, 11809792, 12242293, 21305609, 25290089, 19775907, 17145710]
XIAP (E3 ubiquitin-protein ligase XIAP) activates TAB1 [Cui2007, HINT, HPRD, InnateDB, IntAct, Lit-BM-17, Wang; PMID 17560374, 23818254, 33961781, 9878061, 11865055, 12048196, 27107012]
IRAK1 (Interleukin-1 receptor-associated kinase 1) activates TAB1 [Cui2007, NetPath, PhosphoPoint, SPIKE, SignaLink3, Wang; PMID 12242293, 14743216, 17145710, 11518704, 23331499]
MAPK11 (Mitogen-activated protein kinase 11) inhibits TAB1 [HPRD, InnateDB, PhosphoPoint, Wang; PMID 11847341, 16648477]
SMAD6 (SMAD family member 6) activates (majority of sources) or inhibits TAB1 [HPRD, InnateDB, SIGNOR, SignaLink3, Wang; PMID 11737269, 23331499]
SMAD7 (SMAD family member 7) activates (majority of sources) or inhibits TAB1 [HPRD, InnateDB, SIGNOR, SignaLink3, Wang; PMID 11737269, 23331499]
TRAF2 (TNF receptor-associated factor 2) activates TAB1 [CancerCellMap, HPRD, KEGG, NetPath, SPIKE, Wang; PMID 14743216, 17145710]
BMPR1A (Bone morphogenetic protein receptor type-1A) activates TAB1 [HPRD, PhosphoPoint, Wang; PMID 9663660]
DUSP14 (Dual specificity protein phosphatase 14) inhibits TAB1 [SIGNOR; PMID 24403530]
IL1A (Interleukin-1 alpha) activates TAB1 [REACH, Sparser, Wang; PMID 28106845]
MAPK8 (Mitogen-activated protein kinase 8) acts on TAB1 [InnateDB, PhosphoSite; PMID 11865055]
RIPK2 (Receptor-interacting serine/threonine-protein kinase 2) activates TAB1 [InnateDB, KEGG, Wang; PMID 18079694]
TGFBR1 (TGF-beta receptor type-1) activates TAB1 [InnateDB, Wang; PMID 18316610]
WNT1 (Proto-oncogene Wnt-1) activates TAB1 [ACSN, Wang; PMID 14960582]
Signalling regulators without a cited paper, each activates TAB1: BMP2, BMP4, BMPR1B, BMPR2, HJV, IL1R1, MYD88, RGMA, RGMB, STRAP, TGFB1, TGFB2, TGFB3, TICAM1, TLR3 [Wang]; CCK, CD40LG, SCYL1 [KEGG]; TGFBR2 [Cui2007, Wang]
Signalling regulators without a cited paper, each acts on TAB1: MAPK1, MAPK3, MAPK9 [PhosphoSite]
Signalling regulators without a cited paper, each inhibits TAB1: UBE2N, UBE2V1 [Wang]
hsa-miR-26b-5p targets the mRNA of TAB1 [miRTarBase; PMID 24565101]
MEG3 acts on TAB1 [ncRDeathDB; PMID 25201080]
Phosphorylation at Ser423 by MAPK14 [KEA, PhosphoSite, REACH, SIGNOR, Sparser, phosphoELM; PMID 14592977, 19393267, 24443058, 30135318]
Phosphorylation at Thr431 by MAPK14 [KEA, PhosphoNetworks, PhosphoSite, REACH, SIGNOR, Sparser, phosphoELM; PMID 14592977, 19393267, 24443058]
Phosphorylation at Ser438 by MAPK14 [KEA, PhosphoNetworks, PhosphoSite, REACH, SIGNOR, phosphoELM; PMID 14592977, 17570479]; MAPK3 [PhosphoSite]; MAPK1 [PhosphoSite]; MAPK9 [PhosphoSite]; MAPK8 [PhosphoSite]
Phosphorylation at Ser452 by MAP3K7 [PhosphoSite, REACH, SIGNOR; PMID 28106845, 22216226]; MAPK14 [PhosphoSite]
Phosphorylation at Ser453 by MAP3K7 [PhosphoSite, REACH, SIGNOR; PMID 28106845, 33469458, 22216226]; MAPK14 [PhosphoSite]
Phosphorylation at Ser456 by MAP3K7 [PhosphoSite, REACH, SIGNOR; PMID 28106845, 22216226]; MAPK14 [PhosphoSite]
Phosphorylation at Ser457 by MAP3K7 [PhosphoSite, REACH, SIGNOR; PMID 28106845, 22216226]; MAPK14 [PhosphoSite]
Binding partners, no direction known: EGFR [HINT, IntAct, Lit-BM-17; PMID 24658140, 25402006, 31980649, 18271526]; HSPA1L [Lit-BM-17, SPIKE; PMID 14743216, 25241761, 17145710]; HSPA8 [IntAct, SPIKE; PMID 14743216, 17145710]; OGT [BioGRID, HINT; PMID 22307082, 23103942, 27505673, 32994395]; TAB1 [HINT, InnateDB, NetPath; PMID 17560374, 30135318, 21903422, 11809792, 12242293, 14670075, 14743216, 17172402]; TAB3 [HINT, HPRD, InnateDB, NetPath, Wang; PMID 18021073, 21903422, 27880917, 33961781, 14670075]; UBC [HINT, SPIKE; PMID 16845370, 28190767]; ZMYND11 [InnateDB, Lit-BM-17; PMID 9663660]

Intercellular roles and location: intracellular
SIGNOR pathways: P38 Signaling
NetPath pathways: Interleukin-1 (IL-1); Receptor activator of nuclear factor kappa-B ligand (RANKL); Tumor necrosis factor (TNF) alpha
SignaLink pathways: Receptor tyrosine kinase; Toll-like receptor